Reaction: 0.5 O2 + Nitroethane <-> Acetaldehyde + Nitrite (SABIO-RK)
MetaNetX Reaction: MNXR172936

Also curated for: Neurospora crassa EC 1.13.12.16 nitronate monooxygenase (PMID 15582992); Neurospora crassa EC 1.13.12.16 nitronate monooxygenase (PMID 9501443).